# DosR regulon

Organism: Mycobacterium ulcerans Agy99
Source: RegPrecise 3
Regulator type: Transcription factor
Regulation mode: activator
Size: 23 genes in 17 operons
Method: comparative genomics reconstruction; positions are relative to the first gene's start codon

Regulated operons:
Operon MUL_3647-desA
  Site: CAAGGACTTTCGGCCCTA at -68 (score 4.8)
  MUL_3647: hypothetical protein
  desA (MUL_3646): fatty acid desaturase
Operon fadD11_1-MUL_3275
  Sites: TAGGGTCTTACGTCCCGA at -219 (score 4.7); GGATGACTTTGGGCCCTA at -153 (score 4.1)
  fadD11_1 (MUL_3274): long-chain-fatty-acid-CoA ligase, FadD11_1
  MUL_3275: hypothetical protein, eRF1_3 family
Operon Rv1996
  Site: AAGGGACCAACGCCTCCT at -113 (score 3.7)
  Rv1996 (MUL_5033): universal stress protein
Operon MUL_0695
  Site: CGAGGACCTTTGGCCCTG at -52 (score 4.5)
  MUL_0695: hypothetical protein
Operon Erg3_1
  Site: CCGGGCCTTTTGGCCCTG at -52 (score 4.6)
  Erg3_1 (MUL_3066): membrane-bound C-5 sterol desaturase Erg3_1
Operon MUL_3276
  Site: GCGTGACATTCGGCCCTG at -54 (score 4)
  MUL_3276: hypothetical protein, , probably phosphoribosyltransferase
Operon DGAT
  Site: TGGGGACCAAAGTCATTG at -64 (score 4.3)
  DGAT (MUL_3125): wax-dgat acyltransferase
Operon acrA1_1
  Site: GCGGGTCGAAAGGCCCAT at -101 (score 3.8)
  acrA1_1 (MUL_4346): multi-functional enzyme with acyl-CoA-reductase activity AcrA1_1
Operon DGAT-MUL_2419
  Site: GAGGGACCTTTGGCCCTG at -93 (score 4.8)
  DGAT (MUL_2420): wax-dgat acyltransferase
  MUL_2419: hypothetical protein
Operon acg
  Site: GAATGACGAATGACCCTA at -53 (score 3.9)
  acg (MUL_2417): nitroreductase
Operon usp
  Site: TGGGGTCCATGGACTCTG at -138 (score 4.2)
  usp (MUL_2236): universal stress protein
Operon MUL_3016-adhA
  Site: TGAGGCCGTACTGCCCCT at -167 (score 3.7)
  MUL_3016: hypothetical protein
  adhA (MUL_3015): alcohol dehydrogenase
Operon Rv2625c
  Site: GAAGGCCGAACGGCCCTA at -108 (score 4.5)
  Rv2625c (MUL_3269): conserved transmembrane alanine and leucine rich protein
Operon Rv3134c-dosR-dosS
  Site: TAGGGACCAACGGCACTG at -102 (score 4.7)
  Rv3134c (MUL_2424): universal stress protein
  dosR (MUL_2423): two component transcriptional regulator, DosR
  dosS (MUL_2422): two-component sensor histidine kinase, DosS
Operon Rv3131
  Site: CAGGGCCAAAGGTCCCTC at -68 (score 4.8)
  Rv3131 (MUL_2421): nitroreductase
Operon Rv2005c
  Site: AAAGGTCTTTGGTCCCTG at -435 (score 4.6)
  Rv2005c (MUL_2234): universal stress protein
Operon Rv2623 usp
  Site: GAATGACAAACGGCTCTG at -104 (score 3.6)
  Rv2623 usp (MUL_3267): universal stress protein

Biological process: Dormancy
Effector: Oxygen; Carbon monoxide; Nitric oxide
Regulator family: LuxR
Regulator locus tag: MUL_2423
Regulog: DosR - Actinomycetales
